MNXR187113: factor independent urate hydroxylase

Reaction: urate (MNXM1105965) + O2 (MNXM735438) + H2O (WATER) = H2O2 (MNXM732620)
Not balanced or not checked.
Compounds:
- urate (MNXM1105965; chebi:17775), C5H4N4O3, charge 0, SMILES O=C1NC(=O)C2=C(N1)NC(=O)N2
- O2 (MNXM735438; chebi:15379), O2, charge 0, SMILES O=O
- H2O (WATER; mnx:WATER), H2O, charge 0, SMILES [H]O[H]
- H2O2 (MNXM732620; chebi:16240), H2O2, charge 0, SMILES [H]OO[H]
EC numbers: 1.7.3.3 (factor independent urate hydroxylase)

The same reaction in each source database:
- ModelSEED rxn46850: H2O + O2 + Urate = H2O2
